Adenosylcobalamin biosynthesis in Halalkalibacterium halodurans (strain ATCC BAA-125 / DSM 18197 / FERM 7344 / JCM 9153 / C-125) (Bacillus halodurans)

Class: Cofactor biosynthesis

Member: Cobalamin biosynthesis protein CobD, gene cobD (BH1588), UniProt Q9KCI3
  Location: Cell membrane; Multi-pass membrane protein
  Function: Converts cobyric acid to cobinamide by the addition of aminopropanol on the F carboxylic group.
  Evidence for the pathway: by sequence model
Member: Cobyric acid synthase, gene cobQ (BH1591), UniProt Q9KCI0
  Function: Catalyzes amidations at positions B, D, E, and G on adenosylcobyrinic A,C-diamide. NH(2) groups are provided by glutamine, and one molecule of ATP is hydrogenolyzed for each amidation.
  Evidence for the pathway: by sequence model

Sub-pathway: cob(II)yrinate a,c-diamide from sirohydrochlorin (anaerobic route)
Step 10 of 10: Cobyrinate a,c-diamide synthase, gene cbiA (BH1898), UniProt Q9KBM8, EC 6.3.5.11
  cob(II)yrinate + 2 L-glutamine + 2 ATP + 2 H2O = cob(II)yrinate a,c diamide + 2 L-glutamate + 2 ADP + 2 phosphate + 2 H(+) [RHEA:26289]
  Cofactors: Mg(2+)
  Function: Catalyzes the ATP-dependent amidation of the two carboxylate groups at positions a and c of cobyrinate, using either L-glutamine or ammonia as the nitrogen source.
  Evidence for the pathway: by sequence model

Sub-pathway: adenosylcobalamin from cob(II)yrinate a,c-diamide
Step 7 of 7: Adenosylcobinamide-GDP ribazoletransferase, gene cobS (BH1592), UniProt Q9KCH9, EC 2.7.8.26
  alpha-ribazole + adenosylcob(III)inamide-GDP = adenosylcob(III)alamin + GMP + H(+) [RHEA:16049]
  alpha-ribazole 5'-phosphate + adenosylcob(III)inamide-GDP = adenosylcob(III)alamin 5'-phosphate + GMP + H(+) [RHEA:23560]
  Cofactors: Mg(2+)
  Location: Cell membrane; Multi-pass membrane protein
  Evidence for the pathway: by sequence model
